Dikicioglu2018 - Genome-scale metabolic model of Saccharomyces cerevisiae including comprehensive iron metabolism network (BioModels MODEL1709260000): Reactions with no subsystem (part 10 of 15)
Organism: Saccharomyces cerevisiae S288C
1799 reactions and 382 genes.

1031. CL synthase (1-16:1, 2-18:1, 3-16:0, 4-16:1), mitochondrial membrane (r_2578)
   CDP-diacylglycerol (1-16:1, 2-18:1) + phosphatidylglycerol (1-16:0, 2-16:1) -> CMP + H+ + cardiolipin (1-16:1, 2-18:1, 3-16:0, 4-16:1)  (mitochondrial membrane)
   Genes: CRD1 [YDL142C]
   Evidence: PMID 22345606

1032. PG phospholipase C (1-16:0, 2-16:1), mitochondrial membrane (r_3098)
   phosphatidylglycerol (1-16:0, 2-16:1) + H2O -> diglyceride (1-16:0, 2-16:1) + glycerol 3-phosphate + H+  (mitochondrial membrane)
   Genes: PGC1 [YPL206C]
   Evidence: PMID 22345606

1033. phosphatidylglycerolphosphate synthase (1-16:1, 2-16:1), mitochondrial membrane (r_2537)
   CDP-diacylglycerol (1-16:1, 2-16:1) + glycerol 3-phosphate -> CMP + H+ + 3-(3-sn-phosphatidyl)-sn-glycerol 1-phosphate (1-16:1, 2-16:1)  (mitochondrial membrane)
   Genes: PGS1 [YCL004W]
   Evidence: PMID 22345606

1034. PGP phosphatase (1-16:1, 2-16:1), mitochondrial membrane (r_2543)
   3-(3-sn-phosphatidyl)-sn-glycerol 1-phosphate (1-16:1, 2-16:1) + H2O -> phosphatidylglycerol (1-16:1, 2-16:1) + phosphate  (mitochondrial membrane)
   Genes: GEP4 [YHR100C]
   Evidence: PMID 22345606

1035. CL synthase (1-16:0, 2-16:1, 3-16:1, 4-16:1), mitochondrial membrane (r_2549)
   CDP-diacylglycerol (1-16:0, 2-16:1) + phosphatidylglycerol (1-16:1, 2-16:1) -> CMP + H+ + cardiolipin (1-16:0, 2-16:1, 3-16:1, 4-16:1)  (mitochondrial membrane)
   Genes: CRD1 [YDL142C]
   Evidence: PMID 22345606

1036. CL synthase (1-16:1, 2-16:1, 3-16:1, 4-16:1), mitochondrial membrane (r_2555)
   CDP-diacylglycerol (1-16:1, 2-16:1) + phosphatidylglycerol (1-16:1, 2-16:1) -> CMP + H+ + cardiolipin (1-16:1, 2-16:1, 3-16:1, 4-16:1)  (mitochondrial membrane)
   Genes: CRD1 [YDL142C]
   Evidence: PMID 22345606

1037. CL synthase (1-18:0, 2-16:1, 3-16:1, 4-16:1), mitochondrial membrane (r_2561)
   CDP-diacylglycerol (1-18:0, 2-16:1) + phosphatidylglycerol (1-16:1, 2-16:1) -> CMP + H+ + cardiolipin (1-18:0, 2-16:1, 3-16:1, 4-16:1)  (mitochondrial membrane)
   Genes: CRD1 [YDL142C]
   Evidence: PMID 22345606

1038. CL synthase (1-18:1, 2-16:1, 3-16:1, 4-16:1), mitochondrial membrane (r_2567)
   CDP-diacylglycerol (1-18:1, 2-16:1) + phosphatidylglycerol (1-16:1, 2-16:1) -> CMP + H+ + cardiolipin (1-18:1, 2-16:1, 3-16:1, 4-16:1)  (mitochondrial membrane)
   Genes: CRD1 [YDL142C]
   Evidence: PMID 22345606

1039. CL synthase (1-16:0, 2-18:1, 3-16:1, 4-16:1), mitochondrial membrane (r_2573)
   CDP-diacylglycerol (1-16:0, 2-18:1) + phosphatidylglycerol (1-16:1, 2-16:1) -> CMP + H+ + cardiolipin (1-16:0, 2-18:1, 3-16:1, 4-16:1)  (mitochondrial membrane)
   Genes: CRD1 [YDL142C]
   Evidence: PMID 22345606

1040. CL synthase (1-16:1, 2-18:1, 3-16:1, 4-16:1), mitochondrial membrane (r_2579)
   CDP-diacylglycerol (1-16:1, 2-18:1) + phosphatidylglycerol (1-16:1, 2-16:1) -> CMP + H+ + cardiolipin (1-16:1, 2-18:1, 3-16:1, 4-16:1)  (mitochondrial membrane)
   Genes: CRD1 [YDL142C]
   Evidence: PMID 22345606

1041. PG phospholipase C (1-16:1, 2-16:1), mitochondrial membrane (r_3099)
   phosphatidylglycerol (1-16:1, 2-16:1) + H2O -> diglyceride (1-16:1, 2-16:1) + glycerol 3-phosphate + H+  (mitochondrial membrane)
   Genes: PGC1 [YPL206C]
   Evidence: PMID 22345606

1042. phosphatidylglycerolphosphate synthase (1-18:0, 2-16:1), mitochondrial membrane (r_2538)
   CDP-diacylglycerol (1-18:0, 2-16:1) + glycerol 3-phosphate -> CMP + H+ + 3-(3-sn-phosphatidyl)-sn-glycerol 1-phosphate (1-18:0, 2-16:1)  (mitochondrial membrane)
   Genes: PGS1 [YCL004W]
   Evidence: PMID 22345606

1043. PGP phosphatase (1-18:0, 2-16:1), mitochondrial membrane (r_2544)
   3-(3-sn-phosphatidyl)-sn-glycerol 1-phosphate (1-18:0, 2-16:1) + H2O -> phosphatidylglycerol (1-18:0, 2-16:1) + phosphate  (mitochondrial membrane)
   Genes: GEP4 [YHR100C]
   Evidence: PMID 22345606

1044. CL synthase (1-16:0, 2-16:1, 3-18:0, 4-16:1), mitochondrial membrane (r_2550)
   CDP-diacylglycerol (1-16:0, 2-16:1) + phosphatidylglycerol (1-18:0, 2-16:1) -> CMP + H+ + cardiolipin (1-16:0, 2-16:1, 3-18:0, 4-16:1)  (mitochondrial membrane)
   Genes: CRD1 [YDL142C]
   Evidence: PMID 22345606

1045. CL (1-16:0, 2-16:1, 3-18:0, 4-16:1) phospholipase (1-position), mitochondrial membrane (r_2586)
   cardiolipin (1-16:0, 2-16:1, 3-18:0, 4-16:1) + H2O -> monolysocardiolipin (2-16:1, 3-18:0, 4-16:1) + palmitate + H+  (mitochondrial membrane)
   Genes: CLD1 [YGR110W]
   Evidence: PMID 22345606

1046. CL (1-16:0, 2-16:1, 3-18:0, 4-16:1) phospholipase (3-position), mitochondrial membrane (r_2603)
   cardiolipin (1-16:0, 2-16:1, 3-18:0, 4-16:1) + H2O -> monolysocardiolipin (1-16:0, 2-16:1, 4-16:1) + stearate + H+  (mitochondrial membrane)
   Genes: CLD1 [YGR110W]
   Evidence: PMID 22345606

1047. CL synthase (1-16:1, 2-16:1, 3-18:0, 4-16:1), mitochondrial membrane (r_2556)
   CDP-diacylglycerol (1-16:1, 2-16:1) + phosphatidylglycerol (1-18:0, 2-16:1) -> CMP + H+ + cardiolipin (1-16:1, 2-16:1, 3-18:0, 4-16:1)  (mitochondrial membrane)
   Genes: CRD1 [YDL142C]
   Evidence: PMID 22345606

1048. CL synthase (1-18:0, 2-16:1, 3-18:0, 4-16:1), mitochondrial membrane (r_2562)
   CDP-diacylglycerol (1-18:0, 2-16:1) + phosphatidylglycerol (1-18:0, 2-16:1) -> CMP + H+ + cardiolipin (1-18:0, 2-16:1, 3-18:0, 4-16:1)  (mitochondrial membrane)
   Genes: CRD1 [YDL142C]
   Evidence: PMID 22345606

1049. CL (1-18:0, 2-16:1, 3-18:0, 4-16:1) phospholipase (1-position), mitochondrial membrane (r_2592)
   cardiolipin (1-18:0, 2-16:1, 3-18:0, 4-16:1) + H2O -> monolysocardiolipin (2-16:1, 3-18:0, 4-16:1) + stearate + H+  (mitochondrial membrane)
   Genes: CLD1 [YGR110W]
   Evidence: PMID 22345606

1050. CL (1-18:0, 2-16:1, 3-18:0, 4-16:1) phospholipase (3-position), mitochondrial membrane (r_2609)
   cardiolipin (1-18:0, 2-16:1, 3-18:0, 4-16:1) + H2O -> monolysocardiolipin (1-18:0, 2-16:1, 4-16:1) + stearate + H+  (mitochondrial membrane)
   Genes: CLD1 [YGR110W]
   Evidence: PMID 22345606

1051. CL synthase (1-18:1, 2-16:1, 3-18:0, 4-16:1), mitochondrial membrane (r_2568)
   CDP-diacylglycerol (1-18:1, 2-16:1) + phosphatidylglycerol (1-18:0, 2-16:1) -> CMP + H+ + cardiolipin (1-18:1, 2-16:1, 3-18:0, 4-16:1)  (mitochondrial membrane)
   Genes: CRD1 [YDL142C]
   Evidence: PMID 22345606

1052. CL synthase (1-16:0, 2-18:1, 3-18:0, 4-16:1), mitochondrial membrane (r_2574)
   CDP-diacylglycerol (1-16:0, 2-18:1) + phosphatidylglycerol (1-18:0, 2-16:1) -> CMP + H+ + cardiolipin (1-16:0, 2-18:1, 3-18:0, 4-16:1)  (mitochondrial membrane)
   Genes: CRD1 [YDL142C]
   Evidence: PMID 22345606

1053. CL (1-16:0, 2-18:1, 3-18:0, 4-16:1) phospholipase (1-position), mitochondrial membrane (r_2598)
   cardiolipin (1-16:0, 2-18:1, 3-18:0, 4-16:1) + H2O -> monolysocardiolipin (2-18:1, 3-18:0, 4-16:1) + palmitate + H+  (mitochondrial membrane)
   Genes: CLD1 [YGR110W]
   Evidence: PMID 22345606

1054. CL (1-16:0, 2-18:1, 3-18:0, 4-16:1) phospholipase (3-position), mitochondrial membrane (r_2615)
   cardiolipin (1-16:0, 2-18:1, 3-18:0, 4-16:1) + H2O -> monolysocardiolipin (1-16:0, 2-18:1, 4-16:1) + stearate + H+  (mitochondrial membrane)
   Genes: CLD1 [YGR110W]
   Evidence: PMID 22345606

1055. CL synthase (1-16:1, 2-18:1, 3-18:0, 4-16:1), mitochondrial membrane (r_2580)
   CDP-diacylglycerol (1-16:1, 2-18:1) + phosphatidylglycerol (1-18:0, 2-16:1) -> CMP + H+ + cardiolipin (1-16:1, 2-18:1, 3-18:0, 4-16:1)  (mitochondrial membrane)
   Genes: CRD1 [YDL142C]
   Evidence: PMID 22345606

1056. PG phospholipase C (1-18:0, 2-16:1), mitochondrial membrane (r_3100)
   phosphatidylglycerol (1-18:0, 2-16:1) + H2O -> diglyceride (1-18:0, 2-16:1) + glycerol 3-phosphate + H+  (mitochondrial membrane)
   Genes: PGC1 [YPL206C]
   Evidence: PMID 22345606

1057. phosphatidylglycerolphosphate synthase (1-18:1, 2-16:1), mitochondrial membrane (r_2539)
   CDP-diacylglycerol (1-18:1, 2-16:1) + glycerol 3-phosphate -> CMP + H+ + 3-(3-sn-phosphatidyl)-sn-glycerol 1-phosphate (1-18:1, 2-16:1)  (mitochondrial membrane)
   Genes: PGS1 [YCL004W]
   Evidence: PMID 22345606

1058. PGP phosphatase (1-18:1, 2-16:1), mitochondrial membrane (r_2545)
   3-(3-sn-phosphatidyl)-sn-glycerol 1-phosphate (1-18:1, 2-16:1) + H2O -> phosphatidylglycerol (1-18:1, 2-16:1) + phosphate  (mitochondrial membrane)
   Genes: GEP4 [YHR100C]
   Evidence: PMID 22345606

1059. CL synthase (1-16:0, 2-16:1, 3-18:1, 4-16:1), mitochondrial membrane (r_2551)
   CDP-diacylglycerol (1-16:0, 2-16:1) + phosphatidylglycerol (1-18:1, 2-16:1) -> CMP + H+ + cardiolipin (1-16:0, 2-16:1, 3-18:1, 4-16:1)  (mitochondrial membrane)
   Genes: CRD1 [YDL142C]
   Evidence: PMID 22345606

1060. CL synthase (1-16:1, 2-16:1, 3-18:1, 4-16:1), mitochondrial membrane (r_2557)
   CDP-diacylglycerol (1-16:1, 2-16:1) + phosphatidylglycerol (1-18:1, 2-16:1) -> CMP + H+ + cardiolipin (1-16:1, 2-16:1, 3-18:1, 4-16:1)  (mitochondrial membrane)
   Genes: CRD1 [YDL142C]
   Evidence: PMID 22345606

1061. CL synthase (1-18:0, 2-16:1, 3-18:1, 4-16:1), mitochondrial membrane (r_2563)
   CDP-diacylglycerol (1-18:0, 2-16:1) + phosphatidylglycerol (1-18:1, 2-16:1) -> CMP + H+ + cardiolipin (1-18:0, 2-16:1, 3-18:1, 4-16:1)  (mitochondrial membrane)
   Genes: CRD1 [YDL142C]
   Evidence: PMID 22345606

1062. CL synthase (1-18:1, 2-16:1, 3-18:1, 4-16:1), mitochondrial membrane (r_2569)
   CDP-diacylglycerol (1-18:1, 2-16:1) + phosphatidylglycerol (1-18:1, 2-16:1) -> CMP + H+ + cardiolipin (1-18:1, 2-16:1, 3-18:1, 4-16:1)  (mitochondrial membrane)
   Genes: CRD1 [YDL142C]
   Evidence: PMID 22345606

1063. CL synthase (1-16:0, 2-18:1, 3-18:1, 4-16:1), mitochondrial membrane (r_2575)
   CDP-diacylglycerol (1-16:0, 2-18:1) + phosphatidylglycerol (1-18:1, 2-16:1) -> CMP + H+ + cardiolipin (1-16:0, 2-18:1, 3-18:1, 4-16:1)  (mitochondrial membrane)
   Genes: CRD1 [YDL142C]
   Evidence: PMID 22345606

1064. CL synthase (1-16:1, 2-18:1, 3-18:1, 4-16:1), mitochondrial membrane (r_2581)
   CDP-diacylglycerol (1-16:1, 2-18:1) + phosphatidylglycerol (1-18:1, 2-16:1) -> CMP + H+ + cardiolipin (1-16:1, 2-18:1, 3-18:1, 4-16:1)  (mitochondrial membrane)
   Genes: CRD1 [YDL142C]
   Evidence: PMID 22345606

1065. PG phospholipase C (1-18:1, 2-16:1), mitochondrial membrane (r_3101)
   phosphatidylglycerol (1-18:1, 2-16:1) + H2O -> diglyceride (1-18:1, 2-16:1) + glycerol 3-phosphate + H+  (mitochondrial membrane)
   Genes: PGC1 [YPL206C]
   Evidence: PMID 22345606

1066. phosphatidylglycerolphosphate synthase (1-16:0, 2-18:1), mitochondrial membrane (r_2540)
   CDP-diacylglycerol (1-16:0, 2-18:1) + glycerol 3-phosphate -> CMP + H+ + 3-(3-sn-phosphatidyl)-sn-glycerol 1-phosphate (1-16:0, 2-18:1)  (mitochondrial membrane)
   Genes: PGS1 [YCL004W]
   Evidence: PMID 22345606

1067. PGP phosphatase (1-16:0, 2-18:1), mitochondrial membrane (r_2546)
   3-(3-sn-phosphatidyl)-sn-glycerol 1-phosphate (1-16:0, 2-18:1) + H2O -> phosphatidylglycerol (1-16:0, 2-18:1) + phosphate  (mitochondrial membrane)
   Genes: GEP4 [YHR100C]
   Evidence: PMID 22345606

1068. CL synthase (1-16:0, 2-16:1, 3-16:0, 4-18:1), mitochondrial membrane (r_2552)
   CDP-diacylglycerol (1-16:0, 2-16:1) + phosphatidylglycerol (1-16:0, 2-18:1) -> CMP + H+ + cardiolipin (1-16:0, 2-16:1, 3-16:0, 4-18:1)  (mitochondrial membrane)
   Genes: CRD1 [YDL142C]
   Evidence: PMID 22345606

1069. CL (1-16:0, 2-16:1, 3-16:0, 4-18:1) phospholipase (1-position), mitochondrial membrane (r_2588)
   cardiolipin (1-16:0, 2-16:1, 3-16:0, 4-18:1) + H2O -> monolysocardiolipin (2-16:1, 3-16:0, 4-18:1) + palmitate + H+  (mitochondrial membrane)
   Genes: CLD1 [YGR110W]
   Evidence: PMID 22345606

1070. CL (1-16:0, 2-16:1, 3-16:0, 4-18:1) phospholipase (3-position), mitochondrial membrane (r_2604)
   cardiolipin (1-16:0, 2-16:1, 3-16:0, 4-18:1) + H2O -> monolysocardiolipin (1-16:0, 2-16:1, 4-18:1) + palmitate + H+  (mitochondrial membrane)
   Genes: CLD1 [YGR110W]
   Evidence: PMID 22345606

1071. CL synthase (1-16:1, 2-16:1, 3-16:0, 4-18:1), mitochondrial membrane (r_2558)
   CDP-diacylglycerol (1-16:1, 2-16:1) + phosphatidylglycerol (1-16:0, 2-18:1) -> CMP + H+ + cardiolipin (1-16:1, 2-16:1, 3-16:0, 4-18:1)  (mitochondrial membrane)
   Genes: CRD1 [YDL142C]
   Evidence: PMID 22345606

1072. CL synthase (1-18:0, 2-16:1, 3-16:0, 4-18:1), mitochondrial membrane (r_2564)
   CDP-diacylglycerol (1-18:0, 2-16:1) + phosphatidylglycerol (1-16:0, 2-18:1) -> CMP + H+ + cardiolipin (1-18:0, 2-16:1, 3-16:0, 4-18:1)  (mitochondrial membrane)
   Genes: CRD1 [YDL142C]
   Evidence: PMID 22345606

1073. CL (1-18:0, 2-16:1, 3-16:0, 4-18:1) phospholipase (1-position), mitochondrial membrane (r_2594)
   cardiolipin (1-18:0, 2-16:1, 3-16:0, 4-18:1) + H2O -> monolysocardiolipin (2-16:1, 3-16:0, 4-18:1) + stearate + H+  (mitochondrial membrane)
   Genes: CLD1 [YGR110W]
   Evidence: PMID 22345606

1074. CL (1-18:0, 2-16:1, 3-16:0, 4-18:1) phospholipase (3-position), mitochondrial membrane (r_2610)
   cardiolipin (1-18:0, 2-16:1, 3-16:0, 4-18:1) + H2O -> monolysocardiolipin (1-18:0, 2-16:1, 4-18:1) + palmitate + H+  (mitochondrial membrane)
   Genes: CLD1 [YGR110W]
   Evidence: PMID 22345606

1075. CL synthase (1-18:1, 2-16:1, 3-16:0, 4-18:1), mitochondrial membrane (r_2570)
   CDP-diacylglycerol (1-18:1, 2-16:1) + phosphatidylglycerol (1-16:0, 2-18:1) -> CMP + H+ + cardiolipin (1-18:1, 2-16:1, 3-16:0, 4-18:1)  (mitochondrial membrane)
   Genes: CRD1 [YDL142C]
   Evidence: PMID 22345606

1076. CL synthase (1-16:0, 2-18:1, 3-16:0, 4-18:1), mitochondrial membrane (r_2576)
   CDP-diacylglycerol (1-16:0, 2-18:1) + phosphatidylglycerol (1-16:0, 2-18:1) -> CMP + H+ + cardiolipin (1-16:0, 2-18:1, 3-16:0, 4-18:1)  (mitochondrial membrane)
   Genes: CRD1 [YDL142C]
   Evidence: PMID 22345606

1077. CL (1-16:0, 2-18:1, 3-16:0, 4-18:1) phospholipase (1-position), mitochondrial membrane (r_2600)
   cardiolipin (1-16:0, 2-18:1, 3-16:0, 4-18:1) + H2O -> monolysocardiolipin (2-18:1, 3-16:0, 4-18:1) + palmitate + H+  (mitochondrial membrane)
   Genes: CLD1 [YGR110W]
   Evidence: PMID 22345606

1078. CL (1-16:0, 2-18:1, 3-16:0, 4-18:1) phospholipase (3-position), mitochondrial membrane (r_2616)
   cardiolipin (1-16:0, 2-18:1, 3-16:0, 4-18:1) + H2O -> monolysocardiolipin (1-16:0, 2-18:1, 4-18:1) + palmitate + H+  (mitochondrial membrane)
   Genes: CLD1 [YGR110W]
   Evidence: PMID 22345606

1079. CL synthase (1-16:1, 2-18:1, 3-16:0, 4-18:1), mitochondrial membrane (r_2582)
   CDP-diacylglycerol (1-16:1, 2-18:1) + phosphatidylglycerol (1-16:0, 2-18:1) -> CMP + H+ + cardiolipin (1-16:1, 2-18:1, 3-16:0, 4-18:1)  (mitochondrial membrane)
   Genes: CRD1 [YDL142C]
   Evidence: PMID 22345606

1080. PG phospholipase C (1-16:0, 2-18:1), mitochondrial membrane (r_3102)
   phosphatidylglycerol (1-16:0, 2-18:1) + H2O -> diglyceride (1-16:0, 2-18:1) + glycerol 3-phosphate + H+  (mitochondrial membrane)
   Genes: PGC1 [YPL206C]
   Evidence: PMID 22345606

1081. phosphatidylglycerolphosphate synthase (1-16:1, 2-18:1), mitochondrial membrane (r_2541)
   CDP-diacylglycerol (1-16:1, 2-18:1) + glycerol 3-phosphate -> CMP + H+ + 3-(3-sn-phosphatidyl)-sn-glycerol 1-phosphate (1-16:1, 2-18:1)  (mitochondrial membrane)
   Genes: PGS1 [YCL004W]
   Evidence: PMID 22345606

1082. PGP phosphatase (1-16:1, 2-18:1), mitochondrial membrane (r_2547)
   3-(3-sn-phosphatidyl)-sn-glycerol 1-phosphate (1-16:1, 2-18:1) + H2O -> phosphatidylglycerol (1-16:1, 2-18:1) + phosphate  (mitochondrial membrane)
   Genes: GEP4 [YHR100C]
   Evidence: PMID 22345606

1083. CL synthase (1-16:0, 2-16:1, 3-16:1, 4-18:1), mitochondrial membrane (r_2553)
   CDP-diacylglycerol (1-16:0, 2-16:1) + phosphatidylglycerol (1-16:1, 2-18:1) -> CMP + H+ + cardiolipin (1-16:0, 2-16:1, 3-16:1, 4-18:1)  (mitochondrial membrane)
   Genes: CRD1 [YDL142C]
   Evidence: PMID 22345606

1084. CL synthase (1-16:1, 2-16:1, 3-16:1, 4-18:1), mitochondrial membrane (r_2559)
   CDP-diacylglycerol (1-16:1, 2-16:1) + phosphatidylglycerol (1-16:1, 2-18:1) -> CMP + H+ + cardiolipin (1-16:1, 2-16:1, 3-16:1, 4-18:1)  (mitochondrial membrane)
   Genes: CRD1 [YDL142C]
   Evidence: PMID 22345606

1085. CL synthase (1-18:0, 2-16:1, 3-16:1, 4-18:1), mitochondrial membrane (r_2565)
   CDP-diacylglycerol (1-18:0, 2-16:1) + phosphatidylglycerol (1-16:1, 2-18:1) -> CMP + H+ + cardiolipin (1-18:0, 2-16:1, 3-16:1, 4-18:1)  (mitochondrial membrane)
   Genes: CRD1 [YDL142C]
   Evidence: PMID 22345606

1086. CL synthase (1-18:1, 2-16:1, 3-16:1, 4-18:1), mitochondrial membrane (r_2571)
   CDP-diacylglycerol (1-18:1, 2-16:1) + phosphatidylglycerol (1-16:1, 2-18:1) -> CMP + H+ + cardiolipin (1-18:1, 2-16:1, 3-16:1, 4-18:1)  (mitochondrial membrane)
   Genes: CRD1 [YDL142C]
   Evidence: PMID 22345606

1087. CL synthase (1-16:0, 2-18:1, 3-16:1, 4-18:1), mitochondrial membrane (r_2577)
   CDP-diacylglycerol (1-16:0, 2-18:1) + phosphatidylglycerol (1-16:1, 2-18:1) -> CMP + H+ + cardiolipin (1-16:0, 2-18:1, 3-16:1, 4-18:1)  (mitochondrial membrane)
   Genes: CRD1 [YDL142C]
   Evidence: PMID 22345606

1088. CL synthase (1-16:1, 2-18:1, 3-16:1, 4-18:1), mitochondrial membrane (r_2583)
   CDP-diacylglycerol (1-16:1, 2-18:1) + phosphatidylglycerol (1-16:1, 2-18:1) -> CMP + H+ + cardiolipin (1-16:1, 2-18:1, 3-16:1, 4-18:1)  (mitochondrial membrane)
   Genes: CRD1 [YDL142C]
   Evidence: PMID 22345606

1089. PG phospholipase C (1-16:1, 2-18:1), mitochondrial membrane (r_3103)
   phosphatidylglycerol (1-16:1, 2-18:1) + H2O -> diglyceride (1-16:1, 2-18:1) + glycerol 3-phosphate + H+  (mitochondrial membrane)
   Genes: PGC1 [YPL206C]
   Evidence: PMID 22345606

1090. CDP-diacylglycerol synthase (1-16:1, 2-16:1), mitochondrial membrane (r_2441)
   phosphatidate (1-16:1, 2-16:1) + CTP + H+ <-> diphosphate + CDP-diacylglycerol (1-16:1, 2-16:1)  (mitochondrial membrane)
   Genes: CDS1 [YBR029C]
   Evidence: PMID 22345606

1091. CDP-diacylglycerol synthase (1-18:0, 2-16:1), mitochondrial membrane (r_2442)
   phosphatidate (1-18:0, 2-16:1) + CTP + H+ <-> diphosphate + CDP-diacylglycerol (1-18:0, 2-16:1)  (mitochondrial membrane)
   Genes: CDS1 [YBR029C]
   Evidence: PMID 22345606

1092. CDP-diacylglycerol synthase (1-18:1, 2-16:1), mitochondrial membrane (r_2443)
   phosphatidate (1-18:1, 2-16:1) + CTP + H+ <-> diphosphate + CDP-diacylglycerol (1-18:1, 2-16:1)  (mitochondrial membrane)
   Genes: CDS1 [YBR029C]
   Evidence: PMID 22345606

1093. CDP-diacylglycerol synthase (1-16:0, 2-18:1), mitochondrial membrane (r_2444)
   phosphatidate (1-16:0, 2-18:1) + CTP + H+ <-> diphosphate + CDP-diacylglycerol (1-16:0, 2-18:1)  (mitochondrial membrane)
   Genes: CDS1 [YBR029C]
   Evidence: PMID 22345606

1094. CDP-diacylglycerol synthase (1-16:1, 2-18:1), mitochondrial membrane (r_2445)
   phosphatidate (1-16:1, 2-18:1) + CTP + H+ <-> diphosphate + CDP-diacylglycerol (1-16:1, 2-18:1)  (mitochondrial membrane)
   Genes: CDS1 [YBR029C]
   Evidence: PMID 22345606

1095. PS decarboxylase (1-16:0, 2-16:1), mitochondrial membrane (r_2464)
   phosphatidyl-L-serine (1-16:0, 2-16:1) + H+ -> carbon dioxide + phosphatidylethanolamine (1-16:0, 2-16:1)  (mitochondrial membrane)
   Genes: PSD1 [YNL169C]
   Evidence: PMID 22345606

1096. PS decarboxylase (1-16:1, 2-16:1), mitochondrial membrane (r_2465)
   phosphatidyl-L-serine (1-16:1, 2-16:1) + H+ -> carbon dioxide + phosphatidylethanolamine (1-16:1, 2-16:1)  (mitochondrial membrane)
   Genes: PSD1 [YNL169C]
   Evidence: PMID 22345606

1097. PS decarboxylase (1-18:0, 2-16:1), mitochondrial membrane (r_2466)
   phosphatidyl-L-serine (1-18:0, 2-16:1) + H+ -> carbon dioxide + phosphatidylethanolamine (1-18:0, 2-16:1)  (mitochondrial membrane)
   Genes: PSD1 [YNL169C]
   Evidence: PMID 22345606

1098. PS decarboxylase (1-18:1, 2-16:1), mitochondrial membrane (r_2467)
   phosphatidyl-L-serine (1-18:1, 2-16:1) + H+ -> carbon dioxide + phosphatidylethanolamine (1-18:1, 2-16:1)  (mitochondrial membrane)
   Genes: PSD1 [YNL169C]
   Evidence: PMID 22345606

1099. PS decarboxylase (1-16:0, 2-18:1), mitochondrial membrane (r_2468)
   phosphatidyl-L-serine (1-16:0, 2-18:1) + H+ -> carbon dioxide + phosphatidylethanolamine (1-16:0, 2-18:1)  (mitochondrial membrane)
   Genes: PSD1 [YNL169C]
   Evidence: PMID 22345606

1100. PS decarboxylase (1-16:1, 2-18:1), mitochondrial membrane (r_2469)
   phosphatidyl-L-serine (1-16:1, 2-18:1) + H+ -> carbon dioxide + phosphatidylethanolamine (1-16:1, 2-18:1)  (mitochondrial membrane)
   Genes: PSD1 [YNL169C]
   Evidence: PMID 22345606

1101. PS decarboxylase (1-18:0, 2-18:1), mitochondrial membrane (r_2470)
   phosphatidyl-L-serine (1-18:0, 2-18:1) + H+ -> carbon dioxide + phosphatidylethanolamine (1-18:0, 2-18:1)  (mitochondrial membrane)
   Genes: PSD1 [YNL169C]
   Evidence: PMID 22345606

1102. PS decarboxylase (1-18:1, 2-18:1), mitochondrial membrane (r_2471)
   phosphatidyl-L-serine (1-18:1, 2-18:1) + H+ -> carbon dioxide + phosphatidylethanolamine (1-18:1, 2-18:1)  (mitochondrial membrane)
   Genes: PSD1 [YNL169C]
   Evidence: PMID 22345606

1103. PS decarboxylase (1-16:0, 2-16:1), Golgi membrane (r_2472)
   phosphatidyl-L-serine (1-16:0, 2-16:1) + H+ -> carbon dioxide + phosphatidylethanolamine (1-16:0, 2-16:1)  (Golgi membrane)
   Genes: PSD2 [YGR170W]
   Evidence: PMID 22345606

1104. PS decarboxylase (1-16:1, 2-16:1), Golgi membrane (r_2473)
   phosphatidyl-L-serine (1-16:1, 2-16:1) + H+ -> carbon dioxide + phosphatidylethanolamine (1-16:1, 2-16:1)  (Golgi membrane)
   Genes: PSD2 [YGR170W]
   Evidence: PMID 22345606

1105. PS decarboxylase (1-18:0, 2-16:1), Golgi membrane (r_2474)
   phosphatidyl-L-serine (1-18:0, 2-16:1) + H+ -> carbon dioxide + phosphatidylethanolamine (1-18:0, 2-16:1)  (Golgi membrane)
   Genes: PSD2 [YGR170W]
   Evidence: PMID 22345606

1106. PS decarboxylase (1-18:1, 2-16:1), Golgi membrane (r_2475)
   phosphatidyl-L-serine (1-18:1, 2-16:1) + H+ -> carbon dioxide + phosphatidylethanolamine (1-18:1, 2-16:1)  (Golgi membrane)
   Genes: PSD2 [YGR170W]
   Evidence: PMID 22345606

1107. PS decarboxylase (1-16:0, 2-18:1), Golgi membrane (r_2476)
   phosphatidyl-L-serine (1-16:0, 2-18:1) + H+ -> carbon dioxide + phosphatidylethanolamine (1-16:0, 2-18:1)  (Golgi membrane)
   Genes: PSD2 [YGR170W]
   Evidence: PMID 22345606

1108. PS decarboxylase (1-16:1, 2-18:1), Golgi membrane (r_2477)
   phosphatidyl-L-serine (1-16:1, 2-18:1) + H+ -> carbon dioxide + phosphatidylethanolamine (1-16:1, 2-18:1)  (Golgi membrane)
   Genes: PSD2 [YGR170W]
   Evidence: PMID 22345606

1109. PS decarboxylase (1-18:0, 2-18:1), Golgi membrane (r_2478)
   phosphatidyl-L-serine (1-18:0, 2-18:1) + H+ -> carbon dioxide + phosphatidylethanolamine (1-18:0, 2-18:1)  (Golgi membrane)
   Genes: PSD2 [YGR170W]
   Evidence: PMID 22345606

1110. PS decarboxylase (1-18:1, 2-18:1), Golgi membrane (r_2479)
   phosphatidyl-L-serine (1-18:1, 2-18:1) + H+ -> carbon dioxide + phosphatidylethanolamine (1-18:1, 2-18:1)  (Golgi membrane)
   Genes: PSD2 [YGR170W]
   Evidence: PMID 22345606

1111. PS decarboxylase (1-16:0, 2-16:1), vacuolar membrane (r_2480)
   phosphatidyl-L-serine (1-16:0, 2-16:1) + H+ -> carbon dioxide + phosphatidylethanolamine (1-16:0, 2-16:1)  (vacuolar membrane)
   Genes: PSD2 [YGR170W]
   Evidence: PMID 22345606

1112. PS decarboxylase (1-16:1, 2-16:1), vacuolar membrane (r_2481)
   phosphatidyl-L-serine (1-16:1, 2-16:1) + H+ -> carbon dioxide + phosphatidylethanolamine (1-16:1, 2-16:1)  (vacuolar membrane)
   Genes: PSD2 [YGR170W]
   Evidence: PMID 22345606

1113. PS decarboxylase (1-18:0, 2-16:1), vacuolar membrane (r_2482)
   phosphatidyl-L-serine (1-18:0, 2-16:1) + H+ -> carbon dioxide + phosphatidylethanolamine (1-18:0, 2-16:1)  (vacuolar membrane)
   Genes: PSD2 [YGR170W]
   Evidence: PMID 22345606

1114. PS decarboxylase (1-18:1, 2-16:1), vacuolar membrane (r_2483)
   phosphatidyl-L-serine (1-18:1, 2-16:1) + H+ -> carbon dioxide + phosphatidylethanolamine (1-18:1, 2-16:1)  (vacuolar membrane)
   Genes: PSD2 [YGR170W]
   Evidence: PMID 22345606

1115. PS decarboxylase (1-16:0, 2-18:1), vacuolar membrane (r_2484)
   phosphatidyl-L-serine (1-16:0, 2-18:1) + H+ -> carbon dioxide + phosphatidylethanolamine (1-16:0, 2-18:1)  (vacuolar membrane)
   Genes: PSD2 [YGR170W]
   Evidence: PMID 22345606

1116. PS decarboxylase (1-16:1, 2-18:1), vacuolar membrane (r_2485)
   phosphatidyl-L-serine (1-16:1, 2-18:1) + H+ -> carbon dioxide + phosphatidylethanolamine (1-16:1, 2-18:1)  (vacuolar membrane)
   Genes: PSD2 [YGR170W]
   Evidence: PMID 22345606

1117. PS decarboxylase (1-18:0, 2-18:1), vacuolar membrane (r_2486)
   phosphatidyl-L-serine (1-18:0, 2-18:1) + H+ -> carbon dioxide + phosphatidylethanolamine (1-18:0, 2-18:1)  (vacuolar membrane)
   Genes: PSD2 [YGR170W]
   Evidence: PMID 22345606

1118. PS decarboxylase (1-18:1, 2-18:1), vacuolar membrane (r_2487)
   phosphatidyl-L-serine (1-18:1, 2-18:1) + H+ -> carbon dioxide + phosphatidylethanolamine (1-18:1, 2-18:1)  (vacuolar membrane)
   Genes: PSD2 [YGR170W]
   Evidence: PMID 22345606

1119. phosphatidylinositol 4-kinase (1-16:0, 2-16:1), vacuolar membrane (r_2828)
   1-phosphatidyl-1D-myo-inositol (1-16:0, 2-16:1) + ATP -> ADP + H+ + 1-phosphatidyl-1D-myo-inositol 4-phosphate (1-16:0, 2-16:1)  (vacuolar membrane)
   Genes: LSB6 [YJL100W]
   Evidence: PMID 22345606

1120. phosphatidylinositol 4-kinase (1-16:1, 2-16:1), vacuolar membrane (r_2829)
   1-phosphatidyl-1D-myo-inositol (1-16:1, 2-16:1) + ATP -> ADP + H+ + 1-phosphatidyl-1D-myo-inositol 4-phosphate (1-16:1, 2-16:1)  (vacuolar membrane)
   Genes: LSB6 [YJL100W]
   Evidence: PMID 22345606

1121. phosphatidylinositol 4-kinase (1-18:0, 2-16:1), vacuolar membrane (r_2830)
   1-phosphatidyl-1D-myo-inositol (1-18:0, 2-16:1) + ATP -> ADP + H+ + 1-phosphatidyl-1D-myo-inositol 4-phosphate (1-18:0, 2-16:1)  (vacuolar membrane)
   Genes: LSB6 [YJL100W]
   Evidence: PMID 22345606

1122. phosphatidylinositol 4-kinase (1-18:1, 2-16:1), vacuolar membrane (r_2831)
   1-phosphatidyl-1D-myo-inositol (1-18:1, 2-16:1) + ATP -> ADP + H+ + 1-phosphatidyl-1D-myo-inositol 4-phosphate (1-18:1, 2-16:1)  (vacuolar membrane)
   Genes: LSB6 [YJL100W]
   Evidence: PMID 22345606

1123. phosphatidylinositol 4-kinase (1-16:0, 2-18:1), vacuolar membrane (r_2832)
   1-phosphatidyl-1D-myo-inositol (1-16:0, 2-18:1) + ATP -> ADP + H+ + 1-phosphatidyl-1D-myo-inositol 4-phosphate (1-16:0, 2-18:1)  (vacuolar membrane)
   Genes: LSB6 [YJL100W]
   Evidence: PMID 22345606

1124. phosphatidylinositol 4-kinase (1-16:1, 2-18:1), vacuolar membrane (r_2833)
   1-phosphatidyl-1D-myo-inositol (1-16:1, 2-18:1) + ATP -> ADP + H+ + 1-phosphatidyl-1D-myo-inositol 4-phosphate (1-16:1, 2-18:1)  (vacuolar membrane)
   Genes: LSB6 [YJL100W]
   Evidence: PMID 22345606

1125. phosphatidylinositol 4-kinase (1-18:0, 2-18:1), vacuolar membrane (r_2834)
   1-phosphatidyl-1D-myo-inositol (1-18:0, 2-18:1) + ATP -> ADP + H+ + 1-phosphatidyl-1D-myo-inositol 4-phosphate (1-18:0, 2-18:1)  (vacuolar membrane)
   Genes: LSB6 [YJL100W]
   Evidence: PMID 22345606

1126. phosphatidylinositol 4-kinase (1-18:1, 2-18:1), vacuolar membrane (r_2835)
   1-phosphatidyl-1D-myo-inositol (1-18:1, 2-18:1) + ATP -> ADP + H+ + 1-phosphatidyl-1D-myo-inositol 4-phosphate (1-18:1, 2-18:1)  (vacuolar membrane)
   Genes: LSB6 [YJL100W]
   Evidence: PMID 22345606

1127. phosphatidylinositol 4-kinase (1-16:0, 2-16:1), nucleus (r_2844)
   1-phosphatidyl-1D-myo-inositol (1-16:0, 2-16:1) + ATP -> ADP + H+ + 1-phosphatidyl-1D-myo-inositol 4-phosphate (1-16:0, 2-16:1)  (nucleus)
   Genes: PIK1 [YNL267W]
   Evidence: PMID 22345606

1128. PI 4-P 5-kinase (1-16:0, 2-16:1), nucleus (r_2860)
   1-phosphatidyl-1D-myo-inositol 4-phosphate (1-16:0, 2-16:1) + ATP -> ADP + H+ + 1-phosphatidyl-1D-myo-inositol 4,5-bisphosphate (1-16:0, 2-16:1)  (nucleus)
   Genes: MSS4 [YDR208W]
   Evidence: PMID 22345606

1129. PI 4,5-P2 phospholipase C (1-16:0, 2-16:1), nucleus (r_3090)
   1-phosphatidyl-1D-myo-inositol 4,5-bisphosphate (1-16:0, 2-16:1) + H2O -> diglyceride (1-16:0, 2-16:1) + 1D-myo-inositol 1,4,5-trisphosphate + H+  (nucleus)
   Genes: PLC1 [YPL268W]
   Evidence: PMID 17382260

1130. phosphatidylinositol 4-kinase (1-16:1, 2-16:1), nucleus (r_2845)
   1-phosphatidyl-1D-myo-inositol (1-16:1, 2-16:1) + ATP -> ADP + H+ + 1-phosphatidyl-1D-myo-inositol 4-phosphate (1-16:1, 2-16:1)  (nucleus)
   Genes: PIK1 [YNL267W]
   Evidence: PMID 22345606

1131. PI 4-P 5-kinase (1-16:1, 2-16:1), nucleus (r_2861)
   1-phosphatidyl-1D-myo-inositol 4-phosphate (1-16:1, 2-16:1) + ATP -> ADP + H+ + 1-phosphatidyl-1D-myo-inositol 4,5-bisphosphate (1-16:1, 2-16:1)  (nucleus)
   Genes: MSS4 [YDR208W]
   Evidence: PMID 22345606

1132. PI 4,5-P2 phospholipase C (1-16:1, 2-16:1), nucleus (r_3091)
   1-phosphatidyl-1D-myo-inositol 4,5-bisphosphate (1-16:1, 2-16:1) + H2O -> diglyceride (1-16:1, 2-16:1) + 1D-myo-inositol 1,4,5-trisphosphate + H+  (nucleus)
   Genes: PLC1 [YPL268W]
   Evidence: PMID 17382260

1133. phosphatidylinositol 4-kinase (1-18:0, 2-16:1), nucleus (r_2846)
   1-phosphatidyl-1D-myo-inositol (1-18:0, 2-16:1) + ATP -> ADP + H+ + 1-phosphatidyl-1D-myo-inositol 4-phosphate (1-18:0, 2-16:1)  (nucleus)
   Genes: PIK1 [YNL267W]
   Evidence: PMID 22345606

1134. PI 4-P 5-kinase (1-18:0, 2-16:1), nucleus (r_2862)
   1-phosphatidyl-1D-myo-inositol 4-phosphate (1-18:0, 2-16:1) + ATP -> ADP + H+ + 1-phosphatidyl-1D-myo-inositol 4,5-bisphosphate (1-18:0, 2-16:1)  (nucleus)
   Genes: MSS4 [YDR208W]
   Evidence: PMID 22345606

1135. PI 4,5-P2 phospholipase C (1-18:0, 2-16:1), nucleus (r_3092)
   1-phosphatidyl-1D-myo-inositol 4,5-bisphosphate (1-18:0, 2-16:1) + H2O -> diglyceride (1-18:0, 2-16:1) + 1D-myo-inositol 1,4,5-trisphosphate + H+  (nucleus)
   Genes: PLC1 [YPL268W]
   Evidence: PMID 17382260

1136. phosphatidylinositol 4-kinase (1-18:1, 2-16:1), nucleus (r_2847)
   1-phosphatidyl-1D-myo-inositol (1-18:1, 2-16:1) + ATP -> ADP + H+ + 1-phosphatidyl-1D-myo-inositol 4-phosphate (1-18:1, 2-16:1)  (nucleus)
   Genes: PIK1 [YNL267W]
   Evidence: PMID 22345606

1137. PI 4-P 5-kinase (1-18:1, 2-16:1), nucleus (r_2863)
   1-phosphatidyl-1D-myo-inositol 4-phosphate (1-18:1, 2-16:1) + ATP -> ADP + H+ + 1-phosphatidyl-1D-myo-inositol 4,5-bisphosphate (1-18:1, 2-16:1)  (nucleus)
   Genes: MSS4 [YDR208W]
   Evidence: PMID 22345606